Marinolic acid
KEGG compound C22211

Reactions:
ATP + Marinolic acid <=> AMP + Diphosphate + Marinoloyl-CoA (R12494, EC 6.2.1.60)
